MNXR116358: RXN-10423.c

Reaction: NADH + H(+) + 5-chloroprotocatechuate = NAD(+) + 5-chlorobenzoate-cis-3,4-diol
Mass and charge balanced.
Compounds:
- NADH (MNXM10; chebi:57945), C21H27N7O14P2, charge -2, SMILES NC(=O)C1=CN([C@@H]2O[C@H](COP(=O)([O-])OP(=O)([O-])OC[C@H]3O[C@@H](N4C=NC5=C4N=CN=C5N)[C@H](O)[C@@H]3O)[C@@H](O)[C@H]2O)C=CC1
- H(+) (MNXM1; mnx:PROTON), H, charge 1, SMILES [H+]
- 5-chloroprotocatechuate (MNXM8168; metacycM:CPD-11222), C7H4ClO4, charge -1, SMILES O=C([O-])C1=CC(O)=C(O)C(Cl)=C1
- NAD(+) (MNXM8; chebi:57540), C21H26N7O14P2, charge -1, SMILES NC(=O)C1=CC=C[N+]([C@@H]2O[C@H](COP(=O)([O-])OP(=O)([O-])OC[C@H]3O[C@@H](N4C=NC5=C4N=CN=C5N)[C@H](O)[C@@H]3O)[C@@H](O)[C@H]2O)=C1
- 5-chlorobenzoate-cis-3,4-diol (MNXM9994; metacycM:CPD-11220), C7H6ClO4, charge -1, SMILES O=C([O-])C1=C[C@H](O)[C@H](O)C(Cl)=C1

The same reaction in each source database:
- MetaCyc RXN-10423: 5-chlorobenzoate-cis-3,4-diol + NAD+ => 5-chloroprotocatechuate + NADH + H+
- ModelSEED rxn20897 (RXN-10423.c): NAD + 1-carboxy-3-chloro-4,5-dihydroxycyclohexa-2,6-diene = NADH + H+ + 5-chloro-3,4-dihydroxybenzoate
